SynGO synapse annotation of Calb1
Organism: Rattus norvegicus
Type: Gene Ontology causal activity model
Rationale: The paper describes the synaptic connectivity of interneuronal subpopulations in the rat basolateral amygdalar nucleus. Figures 3, 4 and 5 show that immunoperoxidase reactivity labelling calbindin is diffused and found in presynaptic terminals. 2/7/2017 Pim - Cytosol localization derived from the diffuse, non-localized staining.. Experimental description: For electron microscopy, two rats were perfused with 4.0% paraformaldehyde-0.2% glutaraldehyde in PB and post-fixed in 4.0% paraformaldehyde for 4-6 hours at 4°C, and three rats were perfused with 2.0% paraformaldehyde-3.75% acrolein and post-fixed in 2% paraformaldehyde for 3 hours.

Annotated activities:
1. activity of Calb1 [electron microscopy, immunodetection assay: PMID 12528187]
   occurs in: presynaptic cytosol (part of amygdala) [PMID 12528187]

Gene products: Calb1